Gng2 (MGI:MGI:102705)
GO-CAM causal activity model. Organism: Mus musculus.

Annotated activities:
- Gng2 has GTPase activity [sequence orthology: PMID 2122451]
- Gng2 acts causally upstream of or within cell population proliferation (acts on population of preadipocyte) [direct assay: PMID 14712229]
- Gng2 acts causally upstream of or within G protein-coupled receptor signaling pathway [sequence orthology: PMID 2122451]
Other statements:
- Gng2 (part of heterotrimeric G-protein complex) [sequence orthology: PMID 2122451]